MNXR202055: reaction in the MetaNetX namespace

Reaction: aspulvinone E (MNXM1369542) + O2 (MNXM735438) = (5Z)-3-(3,4-dihydroxyphenyl)-5-[(3,4-dihydroxyphenyl)methylidene]-5-oxo-2,5-dihydrofuran-3-olate (MNXM1378089)
Mass and charge balanced.
Compounds:
- aspulvinone E (MNXM1369542; chebi:58240), C17H11O5, charge -1, SMILES O=C1O/C(=C\C2=CC=C(O)C=C2)C([O-])=C1C1=CC=C(O)C=C1
- O2 (MNXM735438; chebi:15379), O2, charge 0, SMILES O=O
- (5Z)-3-(3,4-dihydroxyphenyl)-5-[(3,4-dihydroxyphenyl)methylidene]-5-oxo-2,5-dihydrofuran-3-olate (MNXM1378089; chebi:193114), C17H11O7, charge -1, SMILES O=C1O/C(=C\C2=CC(O)=C(O)C=C2)C([O-])=C1C1=CC(O)=C(O)C=C1

The same reaction in each source database:
- Rhea 74195: aspulvinone E + O2 = (5Z)-3-(3,4-dihydroxyphenyl)-5-[(3,4-dihydroxyphenyl)methylidene]-5-oxo-2,5-dihydrofuran-3-olate
